Ortholog: arrestin-2
KEGG ortholog K13805
Symbol: ARR2

Pathways:
* IgSF CAM signaling (map04517)
* Phototransduction - fly (map04745)

Genes in model organisms:
* Drosophila melanogaster (fruit fly): Arr2

Cross-references:
* GO: 0016030

References:
* Alvarez CE. On the origins of arrestin and rhodopsin. BMC Evol Biol 8:222 (2008) doi:10.1186/1471-2148-8-222
* Gurevich EV and Gurevich VV. Arrestins: ubiquitous regulators of cellular signaling pathways. Genome Biol 7:236 (2006) doi:10.1186/gb-2006-7-9-236
